Regulon: GalR regulon
Species: Thermotoga naphthophila RKU-10
Database: RegPrecise 3
Biological process: Galactosides utilization
Effector: Galactose
Regulator family: LacI
Regulator locus tag: Tnap_1576
Regulog: GalR - Thermotogales
Regulator type: Transcription factor
Regulation mode: repressor
Size: 6 genes in 2 operons
Method: comparative genomics reconstruction; positions are relative to the first gene's start codon

Regulated operons:
- lacA-lacZ-galA-galT-galK. Site: CCGTGAACGTTCACGA at -28 (score 5.3). Genes: lacA (Tnap_1577): Beta-galactosidase (EC 3.2.1.23), LacA family; lacZ (Tnap_1578): Beta-galactosidase (EC 3.2.1.23), LacZ family; galA (Tnap_1579): Alpha-galactosidase (EC 3.2.1.22); galT (Tnap_1580): Galactose-1-phosphate uridylyltransferase (EC 2.7.7.10); galK (Tnap_1581): Galactokinase (EC 2.7.1.6).
- galR. Site: ACGGTAACGTTTACGT at -65 (score 5.6). Genes: galR (Tnap_1576): Predicted regulator of galactoside utilization, LacI family.
